Organism: Homo sapiens

Regulation collected from pathway and interaction resources:
CDKN1A (Cyclin-dependent kinase inhibitor 1) inhibits [this gene product] [BioGRID, Cui2007, DIP, ELM, HINT, HPRD, HuRI, InnateDB, IntAct, LMPID, Lit-BM-17, SIGNOR, SPIKE, Wang; PMID 19895794, 22383522, 25411249, 7780738, 7915843, 8861913, 8868473, 15576034, 7911228, 18703516, 18794347, 10873631, 11302688, 11313979, 11350925, 12930846, 12964161, 16082198, 16474839, 16510448, 16616141, 20605778, 20606006, 25502805, 25972089, 26272819, 26496610, 26688547, 29917264, 30217970, 30301766, 30833792, 33961781, 8647134, 8662825, 8861969, 9178907, 9465025, 9467962, 9545252, 9546435, 9632134, 9705499, 23139781, 16189514, 21988832, 25416956, 27107012, 31515488, 32296183, 10022118, 11254741, 17115032, 17588519, 19704162, 21415862, 23223023, 23443559, 26186194, 22911014, 17129767, 18263614]
RAD18 (E3 ubiquitin-protein ligase RAD18) activates [this gene product] [ACSN, BioGRID, HINT, SIGNOR; PMID 10884424, 15280666, 16611994, 17652783, 18157158, 18196958, 18363965, 18498753, 19013543, 19258535, 19396164, 20129063, 20675655, 21227930, 15359278, 17108083, 17720710, 18245774, 20064529, 21858012, 21967848, 22904075, 24958773, 26170230, 27377895, 28831681, 30700555, 31160570, 31873223, 31887036, 33508099, 35355521, 19706603, 20937699]
UBE2A (Ubiquitin-conjugating enzyme E2 A) activates [this gene product] [ACSN, SIGNOR; PMID 10721693, 10722742, 10884424, 12820959, 15147722, 15169778, 15280666, 15340381, 16611994, 17652783, 18006823, 18157158, 18196958, 18363965, 18498753, 19013543, 19258535, 19396164, 19440234, 19459846, 20129063, 20675655, 12226657, 19706603]
UBE2B (Ubiquitin-conjugating enzyme E2 B) acts on [this gene product] [ACSN, HINT; PMID 10721693, 10722742, 10884424, 12820959, 15147722, 15169778, 15280666, 15340381, 16611994, 17652783, 18006823, 18157158, 18196958, 18363965, 18498753, 19013543, 19258535, 19396164, 19440234, 19459846, 20129063, 20675655, 15359278, 20064529]
EGFR (Epidermal growth factor receptor) activates [this gene product] [PhosphoSite, REACH, RLIMS-P, SIGNOR, SPIKE, Sparser, dbPTM, iPTMnet; PMID 17115032, 22692198, 25825764, 20587074, 20670598, 21220489, 22238610, 23542172, 23593472, 24655521, 25073158, 25675097, 26719139, 26725162, 28102297, 28157503, 28666590, 29140271, 30126151, 30586904, 32120136, 33498235]
UBE2N (Ubiquitin-conjugating enzyme E2 N) activates [this gene product] [ACSN, SPIKE; PMID 10721693, 10722742, 10880451, 12820959, 15147722, 15169778, 15340381, 16224103, 16518696, 17652783, 18006823, 18157158, 18196958, 18525240, 18647995, 19258535, 19440234, 19459846, 19851286, 20675655, 18772547]
USP1 (Ubiquitin carboxyl-terminal hydrolase 1) activates (majority of sources) or inhibits [this gene product] [ACSN, BioGRID, HINT, SPIKE; PMID 18082604, 18082605, 18931676, 19075014, 19217432, 19264559, 19622404, 19686080, 23589330, 16531995, 33619839, 35324534, 22987070, 22989887, 30456385, 31796584, 20353596]
SHPRH (E3 ubiquitin-protein ligase SHPRH) inhibits (majority of sources) or activates [this gene product] [ACSN, SIGNOR, SPIKE; PMID 10880451, 16224103, 16518696, 17652783, 18157158, 18196958, 18525240, 18647995, 19258535, 19851286, 20675655, 19706603, 16789823, 18719106]
UBE2D3 (Ubiquitin-conjugating enzyme E2 D3) acts on [this gene product] [ACSN, BioGRID, HINT; PMID 10721693, 10722742, 12820959, 15147722, 15169778, 15340381, 18006823, 19440234, 19459846, 29598900, 22989887, 32092106]
GADD45A (Growth arrest and DNA damage-inducible protein GADD45 alpha) activates [this gene product] [BioGRID, DIP, HINT, HPRD, Lit-BM-17, SPIKE, Wang; PMID 23485469, 7478510, 10973963, 7784094, 10828065, 20460379, 37398436, 7973727, 9178907, 9705499, 16189514]
DTL (Denticleless protein homolog) acts on [this gene product] [ACSN, BioGRID, HINT; PMID 11278750, 12820959, 15340381, 15688063, 18381890, 19440234, 20129063, 30301766, 30623174]
CUL4A (Cullin-4A) acts on [this gene product] [ACSN, BioGRID; PMID 11278750, 12820959, 15340381, 15688063, 18381890, 19440234, 22692198]
ERCC5 (DNA excision repair protein ERCC-5) activates [this gene product] [DIP, HPRD, KEGG-MEDICUS, LMPID, SPIKE; PMID 9305916, 10408173, 16713569, 18079701, 19279666, 20713449]
HLTF (DNA-dependent ATPase/E3 ubiquitin-protein ligase HLTF) inhibits (majority of sources) or activates [this gene product] [BioGRID, HINT, SIGNOR, SPIKE; PMID 26350214, 18316726, 18719106, 22904075, 21845734]
LIG1 (DNA ligase 1) activates [this gene product] [ELM, HINT, HPRD, LMPID, Wang; PMID 28073635, 9649448, 12171929, 36539424, 10559261]
CDK2 (Cyclin-dependent kinase 2) acts on [this gene product] [BioGRID, Cui2007, DIP, HINT, HPRD, PhosphoPoint, Wang; PMID 10930425, 12361598, 26496610, 33961781]
GADD45G (Growth arrest and DNA damage-inducible protein GADD45 gamma) activates [this gene product] [DIP, HINT, HPRD, KEGG, Lit-BM-17, SPIKE, Wang; PMID 11022036, 10455148, 10828065, 16713569]
CDK6 (Cyclin-dependent kinase 6) acts on [this gene product] [HINT, HPRD, PhosphoPoint, SPIKE; PMID 33961781, 9667749, 16713569]
E2F1 (Transcription factor E2F1) activates [this gene product] [ACSN, SPIKE, Wang; PMID 15510213, 11491305, 18319725]
E2F2 (Transcription factor E2F2) activates [this gene product] [ACSN, SPIKE; PMID 15510213, 11491305, 18319725]
E2F3 (Transcription factor E2F3) activates [this gene product] [ACSN, SPIKE; PMID 15510213, 11491305, 18319725]
RAD18+UBE2B complex activates [this gene product] [SPIKE; PMID 10880451, 19622405, 20937699]
CDK1 (Cyclin-dependent kinase 1) acts on [this gene product] [HPRD, PhosphoPoint, SPIKE; PMID 7949095, 16713569]
E2F4 (Transcription factor E2F4) inhibits [this gene product] [ACSN, SPIKE; PMID 15510213, 18319725]
E2F6 (Transcription factor E2F6) inhibits [this gene product] [ACSN, SPIKE; PMID 15574595, 18319725]
HUS1 (Checkpoint protein HUS1) activates [this gene product] [HPRD, Lit-BM-17, SPIKE; PMID 11077446, 16189514]
IGF1R (Insulin-like growth factor 1 receptor) activates [this gene product] [PhosphoSite, REACH, SIGNOR; PMID 28924044, 32701997]
POLE (DNA polymerase epsilon catalytic subunit A) activates [this gene product] [HINT, HPRD, Wang; PMID 12171929, 26903512]
RFC1+RFC2+RFC3+RFC4+RFC5 complex activates [this gene product] [SIGNOR, SPIKE; PMID 12930972, 14530260]
RNF8 (E3 ubiquitin-protein ligase RNF8) inhibits [this gene product] [HINT, Wang; PMID 18948756, 22980979]
ABL1 (Tyrosine-protein kinase ABL1) activates [this gene product] [REACH, SIGNOR, Sparser; PMID 23542172]
CDK5 (Cyclin-dependent kinase 5) acts on [this gene product] [HPRD, PhosphoPoint; PMID 7949095]
DNTT (DNA nucleotidylexotransferase) inhibits [this gene product] [HPRD, Lit-BM-17, Wang; PMID 11554927]
GADD45B (Growth arrest and DNA damage-inducible protein GADD45 beta) activates [this gene product] [HPRD, Wang; PMID 10828065]
IRF1 (Interferon regulatory factor 1) activates [this gene product] [SPIKE; PMID 19129219]
NFYA+NFYB+NFYC complex activates [this gene product] [SPIKE; PMID 17289878]
PRKDC (DNA-dependent protein kinase catalytic subunit) acts on [this gene product] [HPRD, PhosphoPoint; PMID 12171929]
RAD18+UBE2A complex activates [this gene product] [SPIKE; PMID 20971043]
TP53 (Cellular tumor antigen p53) activates [this gene product] [SPIKE, Wang; PMID 7915517]
UBE2N+UBE2V2 complex activates [this gene product] [SPIKE; PMID 17108083]
Signalling regulators without a cited paper, each inhibits [this gene product]: APC, CREB1, PSMD9 [Wang]
Signalling regulators without a cited paper, each activates [this gene product]: CCNH, CDX1, DBF4, FGF7, IL2, MSLN, NMI, POLE2, RASGRF1, SSB, STAT5A, STAT5B, TFDP1 [Wang]
TP53 (Cellular tumor antigen p53) induces transcription of [this gene product] [ARACNe-GTEx, DoRothEA-A, DoRothEA-reviews, ExTRI, HTRI, HTRIdb, JASPAR, PAZAR, ReMap, RegNetwork, TFactS, TRED, DoRothEA confidence A; PMID 10321841, 10516009, 10618724, 10910968, 11032828, 11313928, 12217864, 12384701, 12485898, 12947108, 1352831, 1356162, 15358233, 15950182, 16980608, 1705714, 19789303, 23390122, 7909518, 7915517, 8524244, 8570655, 9651310, 9707425, 9858527]
E2F1 (Transcription factor E2F1) induces transcription of [this gene product] [ARACNe-GTEx, ExTRI, GEREDB, NTNU.Curated, ReMap, RegNetwork, SIGNOR, TFactS, TRED, TRRUST, DoRothEA confidence A; PMID 11133765, 12468739, 1261188, 12782299, 14618416, 20580656, 23078099, 7623816, 8903355, 9389735, 9649317]
MYC (Myc proto-oncogene protein) induces transcription of [this gene product] [ExTRI, RegNetwork, TFactS, TRED, TRRUST, DoRothEA confidence A; PMID 11085504, 1280813111085504, 18358094, 18809243, 22911891, 7597041]
PPARG (Peroxisome proliferator-activated receptor gamma) represses transcription of [this gene product] [GEREDB, NTNU.Curated; PMID 14764597, 17389773, 19673929]
ATF1 (Cyclic AMP-dependent transcription factor ATF-1) induces transcription of [this gene product] [ExTRI, GEREDB, NTNU.Curated; PMID 7479004, 9883884]
CREB1 (Cyclic AMP-responsive element-binding protein 1) induces transcription of [this gene product] [ExTRI, NTNU.Curated; PMID 12658356, 7721872]
HDAC1 (Histone deacetylase 1) represses transcription of [this gene product] [TRRUST; PMID 18691180, 9650586]
RFX1 (MHC class II regulatory factor RFX1) represses transcription of [this gene product] [DoRothEA-A, ExTRI, NTNU.Curated, ORegAnno, PAZAR, TRRUST, DoRothEA confidence A; PMID 10336433, 7479004]
TFDP1 (Transcription factor Dp-1) induces transcription of [this gene product] [ARACNe-GTEx, ExTRI, SIGNOR, TRRUST, DoRothEA confidence A; PMID 14618416, 7734951]
YY1 (Transcriptional repressor protein YY1) induces transcription of [this gene product] [ExTRI, NTNU.Curated, TRRUST, DoRothEA confidence D; PMID 16099430, 7479004]
AHR (Aryl hydrocarbon receptor) induces transcription of [this gene product] [TRRUST, DoRothEA confidence D; PMID 12417031]
ATM (Serine-protein kinase ATM) regulates transcription of [this gene product] [TRRUST; PMID 22362778]
CDX1 (Homeobox protein CDX-1) induces transcription of [this gene product] [ExTRI, GEREDB, TRRUST, DoRothEA confidence D; PMID 11743638]
CDX2 (Homeobox protein CDX-2) induces transcription of [this gene product] [ExTRI, NTNU.Curated; PMID 11743638]
E2F2 (Transcription factor E2F2) represses transcription of [this gene product] [ExTRI, GEREDB, NTNU.Curated; PMID 12468739]
E2F4 (Transcription factor E2F4) induces transcription of [this gene product] [DoRothEA-A, HTRI, HTRIdb, PAZAR, ReMap, RegNetwork, TRED, DoRothEA confidence A; PMID 17671431]
EP300 (Histone acetyltransferase p300) represses transcription of [this gene product] [TRRUST; PMID 10618724]
EZH2 (Histone-lysine N-methyltransferase EZH2) induces transcription of [this gene product] [TRRUST; PMID 21629038]
GLI2 (Transcription activator GLI2) induces transcription of [this gene product] [JASPAR, TFactS, DoRothEA confidence A; PMID 14691458]
HMGN1 (Non-histone chromosomal protein HMG-14) regulates transcription of [this gene product] [TRRUST; PMID 22393258]
HOXA1 (Homeobox protein Hox-A1) induces transcription of [this gene product] [TRRUST, DoRothEA confidence D; PMID 17213808]
ING1 (Inhibitor of growth protein 1) regulates transcription of [this gene product] [TRRUST; PMID 18691180]
MYB (Transcriptional activator Myb) induces transcription of [this gene product] [ExTRI, NTNU.Curated, RegNetwork, TRED, DoRothEA confidence D; PMID 1712444]
NFE2L2 (Nuclear factor erythroid 2-related factor 2) represses transcription of [this gene product] [ExTRI, NTNU.Curated; PMID 22911891]
NR4A1 (Nuclear receptor subfamily 4immunitygroup A member 1) represses transcription of [this gene product] [ExTRI, NTNU.Curated; PMID 24047441]
PRDM1 (PR domain zinc finger protein 1) represses transcription of [this gene product] [ExTRI, HOCOMOCO, JASPAR, NTNU.Curated, TRRUST, DoRothEA confidence C; PMID 20530581]
PURA (Transcriptional activator protein Pur-alpha) represses transcription of [this gene product] [GEREDB, TRRUST, DoRothEA confidence D; PMID 18386260]
RARA (Retinoic acid receptor alpha) represses transcription of [this gene product] [ExTRI, NTNU.Curated; PMID 21310893]
RB1 (Retinoblastoma-associated protein) represses transcription of [this gene product] [TRRUST; PMID 9671466]
SPZ1 (Spermatogenic leucine zipper protein 1) induces transcription of [this gene product] [ExTRI, NTNU.Curated; PMID 15899793]
TP73 (Tumor protein p73) regulates transcription of [this gene product] [HTRIdb; PMID 21245298]
Transcription factors without a cited paper, each induces transcription of [this gene product]: ATF2, ATF2+ATF4, ATF2+ATF6B, ATF2+CREB1, ATF2+CREB3, ATF2+CREB3L1, ATF2+CREB3L2, ATF2+CREB3L3, ATF2+CREB3L4, ATF2+CREB5 [KEGG-MEDICUS]; SP1 [JASPAR, TFactS, TRRD, DoRothEA confidence A]
Transcription factors without a cited paper, each regulates transcription of [this gene product]: CEBPA [PAZAR, RegNetwork, TRED, DoRothEA confidence A]; CREB3 [JASPAR, KEGG, DoRothEA confidence C]; NFYB [IntAct, ReMap, DoRothEA confidence B]
hsa-miR-24-3p targets the mRNA of [this gene product] [miRTarBase; PMID 19748357]
hsa-miR-28-5p targets the mRNA of [this gene product] [miRTarBase; PMID 33624782]
hsa-miR-451b targets the mRNA of [this gene product] [miRTarBase; PMID 33725258]
hsa-miR-527 targets the mRNA of [this gene product] [miRTarBase; PMID 33472586]
htr2a-as1 acts on [this gene product] [ncRDeathDB; PMID 17932748]
Phosphorylation at Tyr60 by IGF1R [PhosphoSite, REACH, SIGNOR; PMID 32701997, 28924044]
Phosphorylation at Tyr133 by IGF1R [PhosphoSite, SIGNOR; PMID 28924044]
Ubiquitination at Lys164 by UBE2A [SIGNOR; PMID 12226657, 19706603]; RAD18 [SIGNOR; PMID 20937699]
Phosphorylation at Tyr211 by EGFR [PhosphoSite, REACH, RLIMS-P, SIGNOR, Sparser, dbPTM; PMID 17115032, 20587074, 20670598, 21220489, 22238610, 22692198, 23542172, 23593472, 24655521, 25073158, 25675097, 26719139, 26725162, 28102297, 28157503, 28666590, 29140271, 30126151, 30586904, 32120136, 33498235]; ABL1 [REACH, SIGNOR, Sparser; PMID 23542172]
Phosphorylation at Tyr250 by IGF1R [PhosphoSite, SIGNOR; PMID 28924044]
Binding partners, no direction known: ANXA2 [HINT, Lit-BM-17, SPIKE; PMID 20849852, 12171929, 16189514]; APEX1 [HINT, HPRD, SPIKE; PMID 10559261, 11601988, 16189514]; APEX2 [ELM, HINT, HPRD, SPIKE; PMID 11376153, 16189514]; CCNA2 [DIP, HINT; PMID 10930425, 33961781]; CCND1 [Cui2007, HINT, HPRD, Wang; PMID 15681588, 33961781, 7908906]; CCNE1 [Cui2007, Wang]; CCNO [DIP, HINT, HPRD, Lit-BM-17; PMID 10393198, 12171929]; CDAN1 [DIP, Lit-BM-17; PMID 10930425, 11682605, 8861913, 9305916]; CDC25C [HPRD, Lit-BM-17, SPIKE; PMID 11896603, 16189514]; CDKN1C [HINT, HPRD, LMPID; PMID 22634751, 9465025]; CHAF1A+CHAF1B [SPIKE; PMID 19822659]; CHTF18 [HINT, HPRD; PMID 38669181, 12171929, 12766176]; CLSPN [SPIKE; PMID 18451105]; EEF1A1 [HINT, Lit-BM-17; PMID 20849852]; FANCD2 [SPIKE; PMID 19704162]; HDAC1 [HPRD, SPIKE; PMID 11929879, 16713569]; HUWE1 [BioGRID, HINT; PMID 22203964, 27146073]; ING1 [DIP, HPRD, SPIKE; PMID 11682605, 12015309, 16713569]; KCTD13 [HPRD, Lit-BM-17, SPIKE; PMID 11593007, 16189514]; KMT5A [BioGRID, ELM, HINT, LMPID, SPIKE; PMID 18166648, 20932472, 21220508, 18319261, 21035370, 22556262, 27462463]; MAPK8 [SPIKE; PMID 19109974]; MCL1 [HINT, HPRD, Lit-BM-17; PMID 10978339]; MLH1 [BioGRID, HINT; PMID 16546997, 15225546, 28439008, 32814904]; MSH2 [HPRD, Lit-BM-17, SPIKE; PMID 12171929, 8858149, 15225546, 16189514, 18157157]; MSH2+MSH6 [SPIKE; PMID 18326858]; MSH3 [ELM, HINT, HPRD, HuRI, IntAct, Lit-BM-17, SPIKE; PMID 11005803, 11274057, 12171929, 25416956, 32296183, 18157157]; MSH6 [ELM, HINT, HPRD, Lit-BM-17, SPIKE; PMID 11005803, 11056476, 31134302, 11274057, 15225546, 26496610, 35271311, 12171929, 21725088, 22232658, 24958773, 16189514, 18157157]; MUTYH [BioGRID, ELM, HPRD, SPIKE; PMID 26377631, 11092888, 16189514, 19153658]; PARP1 [HINT, HPRD; PMID 12930846, 20129057, 20303835, 21690293]; PCLAF [ELM, HINT, HuRI, IntAct, Lit-BM-17; PMID 25762514, 30102405, 11313979, 16288740, 21700221, 26496610, 33961781, 36734974, 32296183, 21628590, 24958773, 26186194]
Binding partners, no direction known: [this gene product] [BioGRID, DIP, HINT, HPRD, HuRI, IntAct, Lit-BM-17; PMID 21364740, 8861913, 10858286, 15576034, 15616578, 15681588, 19208623, 21245041, 22592530, 24474685, 25762514, 25972089, 26503230, 26688547, 26711499, 27084448, 28071730, 28073635, 28621305, 28934471, 28951215, 29633969, 29917264, 30102405, 30623174, 30655288, 31235252, 31492810, 32111820, 33984330, 34667155, 34704055, 36539424, 36990095, 36990216, 37014751, 37531956, 38669181, 7522248, 7673244, 15805117, 25416956, 26030842, 31515488, 32296183, 9545252]; PGK1 [HINT, Lit-BM-17; PMID 20849852]; PMS2 [HINT, Lit-BM-17; PMID 15225546, 28439008, 17148452]; POLB [HINT, HPRD, LMPID; PMID 12063248, 25184665]; POLD1 [BioGRID, HINT, HPRD, IntAct, Lit-BM-17, SPIKE, Wang; PMID 12403614, 11328591, 12171929, 15805117, 16510448, 24768535, 26496610, 32111820, 14988403, 20227374, 24958773, 16189514, 19153658]; POLD2 [HINT, HPRD, IntAct, Lit-BM-17, SPIKE, Wang; PMID 11986310, 16000169, 26496610, 12171929, 26030842, 24939902, 16189514, 19153658]; POLD3 [BioGRID, DIP, ELM, HINT, HPRD, IntAct, LMPID, Lit-BM-17, SPIKE, Wang; PMID 11595739, 15576034, 10219083, 11328591, 12171929, 12403614, 16000169, 16510448, 16763556, 24695737, 26496610]; POLDIP2 [HPRD, Lit-BM-17, SPIKE; PMID 12522211, 16189514]; POLK [BioGRID, ELM, HINT, SPIKE; PMID 22157819, 19208623, 26903512, 34667155, 16611994]; PPP1CC [Lit-BM-17, SPIKE; PMID 17274640, 17145710]; PRDX6 [HINT, Lit-BM-17; PMID 20849852]; PTMA [HPRD, SPIKE; PMID 11310559, 16713569]; RAD9A [DIP, HINT, HPRD, SPIKE; PMID 12400013, 11994305, 16189514]; RBBP8 [HPRD, Lit-BM-17, SPIKE; PMID 19342888]; RECQL5 [ELM, HINT; PMID 30655288, 18562274, 32900933]; REV1 [BioGRID, SPIKE; PMID 25614517, 20074045]; RFC2 [BioGRID, HINT, HPRD; PMID 8093561, 26496610, 35271311, 38669181, 9228079]; RFC3 [HINT, HPRD; PMID 10051561, 12171929, 38669181, 14657243, 9092549]; RFC4 [DIP, HINT, HPRD, SPIKE; PMID 12400013, 26496610, 35271311, 38669181, 9228079, 10051561, 12171929, 16189514]; RFC5 [HINT, HPRD, SPIKE; PMID 10051561, 12171929, 38669181, 8999859, 9228079, 16189514]; RNASEH2B [ELM, HINT; PMID 21245041, 30889214]; SIVA1 [HINT, Lit-BM-17; PMID 24958773, 26496610, 21988832]; SPRTN [ELM, HINT; PMID 27084448, 22681887, 22894931, 22987070, 23042605]; TCOF1 [HPRD, SPIKE; PMID 12171929, 16189514]; TIMELESS [SPIKE; PMID 18451105]; TRAIP [ELM, HINT, Lit-BM-17; PMID 26711499, 27462463]; UBC [HINT, SPIKE; PMID 16763556, 20064529, 20305653, 22203964, 22592530, 34642328]; UNG [HINT, HPRD, LMPID, SPIKE; PMID 10393198, 12171929, 16189514]; WRN [BioGRID, HINT, HPRD, Lit-BM-17, SPIKE; PMID 10871373, 12633936, 12750383, 20600238, 10893179, 16713569]; XRCC1 [HPRD, Lit-BM-17, SPIKE; PMID 15107487, 20227374, 16713569]
Binding partners, no direction known: XRCC5 [HINT, HPRD; PMID 12171929, 12393188]; XRCC6 [HPRD, Lit-BM-17, SPIKE; PMID 11239001, 12171929, 24695737, 16713569]; YBX1 [HPRD, InnateDB; PMID 9927044]; ZRANB3 [BioGRID, ELM, HINT, IntAct; PMID 37036693, 28621305, 29633969, 22759634]

Intercellular roles and location: extracellular, intracellular, ligand, secreted

Target: PCNA
Identifier: P12004
Protein name: DNA sliding clamp PCNA